1-Phenylethanol (cpd04384) in ModelSEED biochemistry

formula C8H10O, charge 0, mass 122.0; SMILES CC(O)c1ccccc1; InChIKey WAPNOHKVXSQRPX-UHFFFAOYSA-N

Synonyms: (1-Hydroxyethyl)benzene; 1-Phenethyl alcohol; Methylphenyl carbinol; Styrallyl alcohol; alpha-Methylbenzyl alcohol; alpha-methylbenzenemethanol; alpha-phenylethanol; alpha-phenylethyl alcohol

KEGG C07112; ChEBI 669

Formed in:
- O2 + 2 Ethylenzene => 2 1-Phenylethanol (rxn03725, EC 1.14.12.12)
- H2O + Ethylenzene <=> 2 H+ + 1-Phenylethanol (rxn03787, EC 1.17.-.-)
Consumed in:
- NADH + O2 + H+ + 1-Phenylethanol => 2 H2O + NAD + Acetophenone (rxn03726, EC 1.14.12.12)
- 1-Phenylethanol <=> (S)-1-Phenylethanol + 2 e- (rxn06903, EC 1.1.-.-)
- NADH + O2 + 3 H+ + 1-Phenylethanol => 2 H2O + NAD + (S)-1-Phenylethanol (rxn06914, EC 1.14.12.12)
- 1-Phenylethanol <=> 2 H+ + Acetophenone + 2 e- (rxn31281, EC 1.1.-.-)
- NAD + 1-Phenylethanol <=> NADH + H+ + Acetophenone (rxn55737)